COASY: innate immunity interactions
Curated in InnateDB. Organism: Homo sapiens.

- APP physically associates with COASY (physical association). protein array, PMID 21832049